Integrin alpha11-beta1 complex
Organism: Homo sapiens
Complex Portal accession: CPX-1818
Also called: alpha-11/beta-1 integrin complex; alpha11-beta1 integrin complex
Assembly: Heterodimer

Cell adhesion, bi-directional signaling receptor which functions as a link between the extra-cellular matrix and the cytoskeleton. Receptor for collagen.

Properties: Heterodimer of an alpha and a beta subunit. The alpha subunit is composed of an heavy and a light chain linked by a disulfide bond. The ligand-binding site forms in a region at the intersection of the integrin alpha-chain beta-propeller and the betaI domain, with the alpha chain being central in determining ligand specificity.

Gene Ontology: integrin-mediated signaling pathway (GO:0007229); cell-matrix adhesion (GO:0007160); alpha11-beta1 integrin complex (GO:0034681); transmembrane signaling receptor activity (GO:0004888)

Components:
ITGB1 (Integrin beta-1, UniProt P05556), 1 copy
ITGA11 (Integrin alpha-11, UniProt Q9UKX5), 1 copy

Reactome: R-HSA-215990
Evidence: biological system reconstruction evidence based on inference from background scientific knowledge used in manual assertion (ECO:0005547)
References: PMID 19693543, PMID 12297042